Carnosinuria, Carnosinemia (SMP0000493, PW000469)

Organism: Homo sapiens
Category: Metabolite Pathway / Disease

Summary:
Carnosinemia, also known as carnosinemia, is a rare inborn error of metabolism (IEM) and recessive autosomal disorder caused by a defective CNDP1 gene which encodes for carnosinase. Carnosinase is a dipeptidase enzyme that catalyzes the breakdown of Carnosine into alanine and histidine. This disorder is characterized by secretion of large amounts of carnosine and anserine in the urine but low levels of methylhistidine. Patients also have unusually high concentrations of homocarnosine in the cerebrospinal fluid. Other symptoms include progressive neurologic disorders characterized by severe mental defect and myoclonic seizures. There is no known cure for Carnosinemia therefore treatment involves management of symptoms. There have been about 30 cases of Carnosinemia reported worldwide.

Steps:
1. L-Aspartic acid => Carbon dioxide + β-Alanine; catalyst: Glutamate decarboxylase 1 (GAD1); EC 4.1.1.15; in Cytoplasm
2. Transport: β-Alanine [Extracellular Space] => β-Alanine [Cytoplasm]
3. β-Alanine + Oxoglutaric acid => Malonic semialdehyde + L-Glutamic acid; catalyst: 4-aminobutyrate aminotransferase, mitochondrial (ABAT); in Mitochondrial Matrix
4. Coenzyme A + Malonic semialdehyde + NAD => Acetyl-CoA + Carbon dioxide + NADH; catalyst: Methylmalonate-semialdehyde dehydrogenase [acylating], mitochondrial (ALDH6A1); in Mitochondrial Matrix
5. Dihydrouracil + NADP <=> Uracil + NADPH; catalyst: Dihydropyrimidine dehydrogenase [NADP(+)] (DPYD); EC 1.3.1.2; in Cytoplasm
6. Anserine + Water => 3-Methylhistidine + β-Alanine; catalyst: Beta-Ala-His dipeptidase (CNDP1); EC 3.4.13.20; in Extracellular Space
7. Water + Carnosine => L-Histidine + β-Alanine; catalyst: Beta-Ala-His dipeptidase (CNDP1); EC 3.4.13.20; in Extracellular Space
8. Water + Dihydrouracil <=> Ureidopropionic acid; catalyst: Dihydropyrimidinase (DPYS); EC 3.5.2.2; in Cytoplasm
9. Ureidopropionic acid + Water <=> Carbon dioxide + β-Alanine + Ammonia; catalyst: Beta-ureidopropionase (UPB1); EC 3.5.1.6; in Cytoplasm
10. Oxygen + Water + 1,3-Diaminopropane => 3-Aminopropionaldehyde + Hydrogen peroxide + Ammonia; catalyst: Membrane primary amine oxidase (AOC3); EC 1.4.3.21; in Cell Membrane
11. Water + 3-Aminopropionaldehyde + NAD => β-Alanine + NADH + Hydrogen Ion; catalyst: Aldehyde dehydrogenase, mitochondrial (ALDH2); EC 1.2.1.3; in Mitochondrial Matrix

Linked pathways:
Pyrimidine Metabolism (SMP0000046) via Uracil; Intestinal Microflora via Pantothenic acid, β-Alanine; Aspartate Metabolism (SMP0000067) via L-Aspartic acid; Propanoate Metabolism (SMP0000016) via Malonic semialdehyde; Pantothenate and CoA Biosynthesis (SMP0000027) via Pantothenic acid

Proteins:
Membrane primary amine oxidase (AOC3, Q16853); Aldehyde dehydrogenase, mitochondrial (ALDH2, P05091); 4-aminobutyrate aminotransferase, mitochondrial (ABAT, P80404); Glutamate decarboxylase 1 (GAD1, Q99259); Beta-Ala-His dipeptidase (CNDP1, Q96KN2); Dihydropyrimidine dehydrogenase [NADP(+)] (DPYD, Q12882); Beta-ureidopropionase (UPB1, Q9UBR1); Dihydropyrimidinase (DPYS, Q14117); Methylmalonate-semialdehyde dehydrogenase [acylating], mitochondrial (ALDH6A1, Q02252)

Metabolites:
1,3-Diaminopropane; 3-Aminopropionaldehyde; 3-Methylhistidine; Acetyl-CoA; Ammonia; Anserine; Carbon dioxide; Carnosine; Coenzyme A; Dihydrouracil; Hydrogen Ion; Hydrogen peroxide; L-Aspartic acid; L-Glutamic acid; L-Histidine; Malonic semialdehyde; NAD; NADH; NADP; NADPH; Oxoglutaric acid; Oxygen; Pantothenic acid; Uracil; Ureidopropionic acid; Water; β-Alanine

References:
PMID 6058610, PMID 27508152, PMID 16046297, PMID 12975309, PMID 16177791, PMID 8088791, PMID 1549570, PMID 1683462, PMID 10542323, PMID 11508704, PMID 15461802, PMID 9718352, PMID 8973361